Automatic matches of the figure's words to Homo sapiens gene names (unchecked): BAX, MTOR, CDK1

Caption: Molecular mechanism underlying the anti-NSCLC activity of (+)-ABX inferred from the findings of this study
Paper: Targeted inhibition of the PI3K/AKT/mTOR pathway by (+)-anthrabenzoxocinone induces cell cycle arrest, apoptosis, and autophagy in non-small cell lung cancer. Xiao-Qian Li, et al. Cell Mol Biol Lett. 2024;29:58. PMC11036658, F9
Pathway figure: Targeted inhibition of the PI3K/AKT/mTOR pathway by (+)-anthrabenzoxocinone induces cell cycle arrest, apoptosis, and autophagy in non-small cell lung cancer
